RbsR3 regulon
Bifidobacterium angulatum DSM 20098, RegPrecise 3

Biological process: Ribonucleoside utilization
Effector: Ribose
Regulator family: LacI
Regulator locus tag: BIFANG_00965
Regulog: RbsR3 - Bifidobacteriaceae
Regulator type: Transcription factor
Size: 3 genes in 1 operons
Method: comparative genomics reconstruction; positions are relative to the first gene's start codon

Regulated operons:
Operon rihC-iunT-rbsK
  Site: ATGATAAAACGTTTTATCAT at -92 (score 6.8)
  rihC (BIFANG_00967): Non-specific ribonucleoside hydrolase (EC 3.2.-.-)
  iunT (BIFANG_00968): Predicted pyrimidine nucleoside transporter, MFS family
  rbsK (BIFANG_00969): Ribokinase (EC 2.7.1.15)
